# SETDB1 (SET domain bifurcated histone lysine methyltransferase 1)

Organism: Homo sapiens
Source: OmniPath curated transcription factor targets

Targets, with the resources that list them (184):
- AADACL4: ENCODE-proximal
- ABL1: DoRothEA, ENCODE-proximal, ReMap
- AIF1L: DoRothEA, ENCODE-proximal, ReMap
- AMN1: ENCODE-proximal
- ANKRD30BL: ENCODE-proximal
- ANXA2R: DoRothEA, ENCODE-proximal, ReMap
- AQP11: ENCODE-proximal
- ARHGEF10L: ENCODE-distal
- ARVCF: DoRothEA, ENCODE-proximal, ReMap
- ASPSCR1: ENCODE-distal
- BCR: DoRothEA, ENCODE-proximal, ReMap
- C19orf18: ENCODE-proximal
- C1QTNF1: ENCODE-proximal
- C22orf39: ENCODE-proximal
- CANT1: ENCODE-proximal
- CCDC116: ENCODE-proximal
- CD2: ENCODE-proximal
- CD7: ENCODE-distal
- CLTCL1: ENCODE-proximal
- CNGA1: ENCODE-proximal
- COMT: ENCODE-proximal
- CRKL: ENCODE-proximal
- CROCCP2: ENCODE-proximal
- CYREN: ENCODE-proximal
- DAP3: ENCODE-proximal
- DCAF17: ENCODE-proximal
- DCTN6: ENCODE-proximal
- DGCR8: ENCODE-proximal
- DIP2B: ENCODE-proximal
- DNAAF5: DoRothEA, ENCODE-proximal, ReMap
- DNAH14: DoRothEA, ENCODE-proximal, ReMap
- EIF4E: ENCODE-proximal
- ETFB: ENCODE-distal
- FAM78A: ENCODE-proximal
- FANCC: DoRothEA, ENCODE-proximal, ReMap
- FEM1C: ENCODE-proximal
- FGD3: ENCODE-proximal
- FGL1: ENCODE-distal
- FIBCD1: DoRothEA, ENCODE-proximal, ReMap
- FN3K: ENCODE-proximal
- GLT6D1 (glycosyltransferase 6 domain containing 1): ENCODE-proximal
- GNAZ: DoRothEA, ENCODE-proximal, ReMap
- GNB1L: ENCODE-proximal
- GORASP2: DoRothEA, ENCODE-proximal, ReMap
- GP1BB: DoRothEA, ENCODE-proximal, ReMap
- H4C9 (H4 clustered histone 9): ENCODE-proximal
- HIRA: ENCODE-proximal
- IGLL5: ENCODE-proximal
- IL22RA2: ENCODE-proximal
- KDM3A: DoRothEA, ENCODE-proximal, ReMap
- KIAA1143: ENCODE-proximal
- KIF15: ENCODE-proximal
- KIF25: DoRothEA, ENCODE-proximal, ReMap
- KLHL22: ENCODE-proximal
- KRABD3: DoRothEA, ENCODE-proximal, ReMap
- LAMC3: DoRothEA, ENCODE-proximal, ReMap
- LDHD: ENCODE-proximal
- LRIF1 (ligand dependent nuclear receptor interacting factor 1): ENCODE-proximal
- LZTR1: DoRothEA, ENCODE-proximal, ReMap
- MAP3K4: DoRothEA, ENCODE-proximal, ReMap
- MAPK1 (mitogen-activated protein kinase 1): ENCODE-proximal
- MBOAT4: ENCODE-proximal
- MED15: ENCODE-proximal
- MIS18BP1: ENCODE-proximal
- MKLN1: DoRothEA, ENCODE-proximal, ReMap
- MORC2: ENCODE-proximal
- MRPL20: ENCODE-proximal
- MRPL40: ENCODE-proximal
- MRPL55: ENCODE-proximal
- NALF1: ENCODE-proximal
- NBPF1: ENCODE-proximal
- NOTUM: ENCODE-distal
- NUP214: ENCODE-proximal
- OR1F2P (olfactory receptor family 1 subfamily F member 2 pseudogene): ENCODE-proximal
- P2RX6: ENCODE-proximal
- PARP12: DoRothEA, ENCODE-proximal, ReMap
- PDCD2: ENCODE-proximal
- PDE4DIP: ENCODE-proximal
- PER3: DoRothEA, ENCODE-proximal, ReMap
- PHF19: ENCODE-proximal
- PI4KA: ENCODE-proximal
- PMF1 (polyamine modulated factor 1): ENCODE-proximal
- PPIL2: DoRothEA, ENCODE-proximal, ReMap
- PPM1F: DoRothEA, ENCODE-proximal, ReMap
- PRAME: ENCODE-proximal
- PRDX6: ENCODE-proximal
- PRKACB: ENCODE-proximal
- PRKAR1B: DoRothEA, ENCODE-proximal, ReMap
- PSMD5: ENCODE-proximal
- QRFP (pyroglutamylated RFamide peptide): DoRothEA, ENCODE-proximal, ReMap
- RAB36: ENCODE-proximal
- RANBP1: ENCODE-proximal
- RBM33: ENCODE-proximal
- RDH12: ENCODE-proximal
- RNGTT: ENCODE-proximal
- RPA2: ENCODE-proximal
- RPIA: ENCODE-proximal
- RPL41: ENCODE-proximal
- RSPH14: ENCODE-proximal
- RTL10: ENCODE-proximal
- SDF2L1: ENCODE-proximal
- SEC22B: ENCODE-proximal
- SEPTIN5: ENCODE-proximal
- SERPIND1: ENCODE-proximal
- SLC25A1: ENCODE-proximal
- SLC7A4: ENCODE-proximal
- SMYD3: DoRothEA, ENCODE-proximal, ReMap
- SNAP29 (synaptosome associated protein 29): ENCODE-proximal
- SNIP1: ENCODE-proximal
- SP5: ENCODE-distal
- SPON2: ENCODE-distal
- SRPRB: ENCODE-proximal
- ST20: DoRothEA, ENCODE-proximal, ReMap
- ST20-AS1: ENCODE-proximal
- TAF7: ENCODE-proximal
- TANGO2: DoRothEA, ENCODE-proximal, ReMap
- TATDN2: ENCODE-proximal
- TCHH (trichohyalin): ENCODE-proximal
- TDP2: ENCODE-proximal
- TESC (tescalcin): ENCODE-distal
- THAP7: ENCODE-proximal
- THEM4: ENCODE-proximal
- TLE4: ENCODE-proximal
- TMEM125: ENCODE-proximal
- TOP3B (DNA topoisomerase III beta): ENCODE-proximal
- TRANK1: DoRothEA, ENCODE-proximal, ReMap
- TRMT2A: ENCODE-proximal
- TTR: ENCODE-distal
- TUG1: ENCODE-proximal
- TXNRD2: DoRothEA, ENCODE-proximal, ReMap
- WDR74: ENCODE-proximal
- YDJC: ENCODE-proximal
- YPEL1: ENCODE-proximal
- YPEL3: ENCODE-proximal
- YY1AP1: ENCODE-proximal
- ZC3H10: ENCODE-proximal
- ZDHHC14: DoRothEA, ENCODE-proximal, ReMap
- ZFP69: DoRothEA, ENCODE-proximal, ReMap
- ZIM2: ENCODE-distal
- ZNF10: ENCODE-proximal
- ZNF117: DoRothEA, ENCODE-proximal, ReMap
- ZNF134: DoRothEA, ENCODE-proximal, ReMap
- ZNF165 (zinc finger protein 165): ENCODE-proximal
- ZNF174 (zinc finger protein 174): ENCODE-proximal
- ZNF20: ENCODE-proximal
- ZNF263: DoRothEA, ENCODE-proximal, ReMap
- ZNF280A (zinc finger protein 280A): ENCODE-proximal
- ZNF280B: ENCODE-proximal
- ZNF3: ENCODE-proximal
- ZNF300: DoRothEA, ENCODE-proximal, ReMap
- ZNF302: ENCODE-proximal
- ZNF32: ENCODE-proximal
- ZNF347: ENCODE-proximal
- ZNF35: DoRothEA, ENCODE-proximal, ReMap
- ZNF350: DoRothEA, ENCODE-proximal, ReMap
- ZNF398: DoRothEA, ENCODE-proximal, ReMap
- ZNF416: ENCODE-proximal
- ZNF425: ENCODE-proximal
- ZNF426: ENCODE-proximal
- ZNF433: ENCODE-proximal
- ZNF436: DoRothEA, ENCODE-proximal, ReMap
- ZNF436-AS1: ENCODE-proximal
- ZNF441: ENCODE-proximal
- ZNF501: DoRothEA, ENCODE-proximal, ReMap
- ZNF502: ENCODE-proximal
- ZNF551: ENCODE-proximal
- ZNF555: ENCODE-proximal
- ZNF562: DoRothEA, ENCODE-proximal, ReMap
- ZNF572: ENCODE-proximal
- ZNF594: DoRothEA, ENCODE-proximal, ReMap
- ZNF595: ENCODE-proximal
- ZNF613: ENCODE-proximal
- ZNF614: DoRothEA, ENCODE-proximal, ReMap
- ZNF623: ENCODE-proximal
- ZNF669: ENCODE-proximal
- ZNF718: ENCODE-proximal
- ZNF74: ENCODE-proximal
- ZNF772: ENCODE-proximal
- ZNF792: DoRothEA, ENCODE-proximal, ReMap
- ZNF879: ENCODE-proximal
- ZNFX1: ENCODE-proximal
- ZSCAN18: ENCODE-proximal
- ZSCAN31: DoRothEA, ENCODE-proximal, ReMap
- ZSCAN32: ENCODE-proximal
